Pathway figure: Carotenoid and abscisic acid biosynthetic pathway in maize
Paper: The Strigolactone Germination Stimulants of the Plant-Parasitic Striga and Orobanche spp. Are Derived from the Carotenoid Pathway. Radoslava Matusova, et al. Plant Physiol. 2005 Oct;139(2):920-934. PMC1256006, F3

Caption: Carotenoid and abscisic acid biosynthetic pathway in maize. Intermediates that are not shown are in brackets. Carotenoid maize mutants (italics) and inhibitors (underlined) at different steps in the pathway that are described in this article are indicated (⇐). IPP, Isopentenyl diphosphate; MEP, 2-C-methyl-d-erythritol 4-P. Redrawn from , , and .
